MNXR203339: reaction in the MetaNetX namespace

Reaction: UDP-alpha-D-galactofuranose (MNXM1102185) [side 1] + UMP (MNXM1104823) [side 2] = UDP-alpha-D-galactofuranose (MNXM1102185) [side 2] + UMP (MNXM1104823) [side 1]
Mass and charge balanced. Transport between compartments.

The same reaction in each source database:
- Rhea 81335: UDP-alpha-D-galactofuranose(out) + UMP(in) = UDP-alpha-D-galactofuranose(in) + UMP(out)
